[Ava9,10,Ava14,15]-Ac-hMCH6-16-NH2
Type: peptide

Targets:
1. MCH1 receptor [MCHR1] (antagonist; pIC50 7.0-7.5; human; PMID 12009900)
2. MCH2 receptor [MCHR2] (antagonist; pIC50 7.3; human; PMID 12009900)